Organism: Arabidopsis thaliana
Source: AGRIS AtRegNet

Targets (1):
- AT4G28370, RING/U-box superfamily protein: direct, Taylor-Teeples et al. 2014, PMID 25533953

Regulon: HSFA7A regulon
Regulator gene: AT3G51910, heat shock transcription factor A7A
